Possible Homo sapiens genes, matched automatically to the figure's text: RELB, NFKB1, NFKB2, IKBKG, REL, RELA, IKBKB

Caption: Model of HO-1 mediated antihypertrophic effect in HL-1 cardiomyocytes. Redox imbalance in cardiomyocytes activates IKK to phosphorylate IkB, causing its dissociation from NF-κB thereby exposing the nuclear localization signal. Translocation of NF-κB results in the activation of the hypertrophic gene program, thus leading to increased protein synthesis, a consequence related to increased sarcomere formation that ultimately causes cardiomyocyte hypertrophy. HO-1 interrupts this pathway by abrogating NF-κB transactivation, in part through a reduction in excessive ROS accumulation. (HO-1, heme oxygenase-1; BVR, biliverdin reductase; ROS, reactive oxygen species; IKK, IkB kinase; IkB, inhibitor of kappa B; NF-κB, nuclear factor kappa B; SN-50 inhibitor of NF-κB translocation).
Paper: Heme Oxygenase-1 Inhibits Pro-Oxidant Induced Hypertrophy in HL-1 Cardiomyocytes. Keith R. Brunt, et al. Exp Biol Med (Maywood). ;234(5):582-594. PMC2787409, F8
Pathway figure: Model of HO-1 mediated antihypertrophic effect in HL-1 cardiomyocytes
